MNXR182202: zeta-carotene desaturase

Reaction: 7,7',9,9'-tetra-cis-lycopene (MNXM1094326) + 2 2-demethylmenaquinol-8 (MNXM558) = 2 2-demethylmenaquinone-8 (MNXM2178) + 9,9'-di-cis-zeta-carotene (MNXM2796)
Mass and charge balanced.
EC numbers: 1.3.5.6 (9,9'-di-cis-zeta-carotene desaturase)

The same reaction in each source database:
- ModelSEED rxn37129 (zeta-carotene desaturase; 9,9'-dicis-zeta-carotene desaturase; 9,9'-dicis-zeta-corotene:quinone oxidoreductase; RXN-12242.c.metaexp.CPD-12115_DEMETHYLMENAQUINONE; ZDS): 9,9'-Di-cis-zeta-carotene + 2 2-Demethylmenaquinone 8 = 7,9,7',9'-Tetra-cis-lycopene + 2 2-Demethylmenaquinol 8
